# fads2, fatty acid desaturase 2 (Danio rerio)

Lipid-related gene in the LIPID MAPS Proteome Database (LMP011511). Gene ID 140615. UniProt Q9DEX7.

Synonyms: Fadsd6; DRD5/D6; wu:fb64c04; wu:fb69e08; zgc:112502
Alternate names: fatty acid desaturase 2; D5D/D6D fatty acid desaturase; delta-6 fatty acyl desaturase; delta-5/Delta-6 fatty acid desaturase; delta(5)/Delta(6) fatty acid desaturase
EC Number: 1.14.19.-
Function: Fatty acid desaturase with both Delta(5) and Delta(6) activities. Component of a lipid metabolic pathway that catalyzes biosynthesis of highly unsaturated fatty acids (HUFA) from precursor essential polyunsaturated fatty acids (PUFA) linoleic acid (LA) (18:2n-6) and alpha-linolenic acid (ALA) (18:3n-3) (By similarity). {ECO:0000250}.
Pathway: Lipid metabolism; polyunsaturated fatty acid biosynthesis.
Similarity: Belongs to the fatty acid desaturase family. {ECO:0000305}.
Similarity: Contains 1 cytochrome b5 heme-binding domain. {ECO:0000255 PROSITE-ProRule:PRU00279}.
Subcellular Location: Endoplasmic reticulum membrane {ECO:0000305}; Multi-pass membrane protein {ECO:0000305}.
KEGG pathways: alpha-Linolenic acid metabolism; Biosynthesis of unsaturated fatty acids; Fatty acid metabolism; PPAR signaling pathway
GO function: heme binding (IEA); iron ion binding (IEA); oxidoreductase activity, acting on paired donors, with oxidation of a pair of donors resulting in the reduction of molecular oxygen to two molecules of water (IEA)
GO process: liver development (IMP); unsaturated fatty acid biosynthetic process (IEA)
GO component: endoplasmic reticulum (IEA); integral component of membrane (IEA)
Domains: Cytochrome b5-like heme/steroid binding domain; Fatty acid desaturase, type 1; Fatty acid/sphingolipid desaturase